esr1 (ZFIN:ZDB-GENE-020806-5)
GO-CAM causal activity model. Organism: Danio rerio.

Annotated activities:
- esr1 acts causally upstream of or within response to estradiol [PMID 19095286]
- esr1 acts causally upstream of or within response to xenobiotic stimulus [PMID 18416537]
- esr1 acts causally upstream of or within cellular response to estrogen stimulus [PMID 18618001]
- esr1 acts causally upstream of or within response to estrogen [PMID 18801367]
- esr1 acts causally upstream of or within posterior lateral line neuromast primordium migration [PMID 20308561]
- esr1 has nuclear estrogen receptor activity [PMID 25106122]
- esr1 has nuclear receptor activity [PMID 25106122]
- esr1 has steroid hormone binding [PMID 12021076]